MNXR194600: reaction in the MetaNetX namespace

Reaction: 3-[(3aS,4S,5R,7aS)-5-hydroxy-7a-methyl-1-oxo-octahydro-1H-inden-4-yl]propanoyl-CoA (MNXM10313) + A (MNXM35) = AH2 (MNXM1105763) + (2E)-3-[(3aS,4S,5R,7aS)-5-hydroxy-7a-methyl-1-oxo-octahydro-1H-inden-4-yl]prop-2-enoyl-CoA (MNXM9404)
Not balanced or not checked.

The same reaction in each source database:
- Rhea 66348: 3-[(3aS,4S,5R,7aS)-5-hydroxy-7a-methyl-1-oxo-octahydro-1H-inden-4-yl]propanoyl-CoA + A = (2E)-3-[(3aS,4S,5R,7aS)-5-hydroxy-7a-methyl-1-oxo-octahydro-1H-inden-4-yl]prop-2-enoyl-CoA + AH2
